Inhibition of the ribosome quality control by OTUD3 and USP21 that deubiquitinate RSP20/us10 and antagonize ZNF598 activity (Human)
Organism: Homo sapiens
Type: Gene Ontology causal activity model
Gene products: ASCC2, OTUD3, RPS20, USP21, ZNF598

Activities in causal order:
1. ubiquitin protein ligase activity, enabled by ZNF598 [direct assay: PMID 36302773]
   input: RPS20 [PMID 36302773]
   occurs in: cytosolic ribosome [PMID 36302773]
   part of: protein K63-linked ubiquitination (part of rescue of stalled cytosolic ribosome) [PMID 36302773]
   provides input for step 4 (ASCC2 K63-linked polyubiquitin modification-dependent protein binding) [direct assay: PMID 36302773]
2. cysteine-type deubiquitinase activity, enabled by USP21 [direct assay: PMID 32011234]
   input: RPS20 [PMID 32011234]
   part of: protein deubiquitination [PMID 32011234]
   removes input for (-) step 4 (ASCC2 K63-linked polyubiquitin modification-dependent protein binding) [direct assay: PMID 32011234]
3. cysteine-type deubiquitinase activity, enabled by OTUD3 [direct assay: PMID 32011234]
   input: RPS20 [PMID 32011234]
   part of: protein deubiquitination [PMID 32011234]
   removes input for (-) step 4 (ASCC2 K63-linked polyubiquitin modification-dependent protein binding) [direct assay: PMID 32011234]
4. K63-linked polyubiquitin modification-dependent protein binding, enabled by ASCC2 [direct assay: PMID 36302773]
   input: RPS20 [PMID 36302773]
   occurs in: cytosolic ribosome [PMID 36302773]
   part of: ribosome disassembly (part of rescue of stalled cytosolic ribosome) [PMID 36302773]